RHEA:15573: acetylserotonin O-methyltransferase

Enzyme classification: EC 2.1.1.4, acetylserotonin O-methyltransferase
Equation: N-acetylserotonin + S-adenosyl-L-methionine = melatonin + S-adenosyl-L-homocysteine + H(+)
Left side:
- N-acetylserotonin: CHEBI:17697; formula C12H14N2O2, charge 0; SMILES CC(=O)NCCc1c[nH]c2ccc(O)cc12
- S-adenosyl-L-methionine [S-adenosyl-L-methionine zwitterion]: CHEBI:59789; formula C15H23N6O5S, charge 1; SMILES C[S+](CC[C@H]([NH3+])C(=O)[O-])C[C@H]1O[C@@H](n2cnc3c(N)ncnc32)[C@H](O)[C@@H]1O
Right side:
- melatonin: CHEBI:16796; formula C13H16N2O2, charge 0; SMILES COc1ccc2[nH]cc(CCNC(C)=O)c2c1
- S-adenosyl-L-homocysteine [S-adenosyl-L-homocysteine zwitterion]: CHEBI:57856; formula C14H20N6O5S, charge 0; SMILES Nc1ncnc2c1ncn2[C@@H]1O[C@H](CSCC[C@H]([NH3+])C(=O)[O-])[C@@H](O)[C@H]1O
- H(+) [hydron]: CHEBI:15378; formula H, charge 1; SMILES [H+]
Reaction SMILES (left to right): CC(=O)NCCC1=CNC2=C1/C=C(O)\C=C/2.C[S+](CC[C@H]([NH3+])C(=O)[O-])C[C@H]1O[C@@H](N2C=NC3=C2N=CN=C3N)[C@H](O)[C@@H]1O>>COC1=C/C=C2/NC=C(CCNC(C)=O)/C2=C\1.NC1=NC=NC2=C1N=CN2[C@@H]1O[C@H](CSCC[C@H]([NH3+])C(=O)[O-])[C@@H](O)[C@H]1O.[H+]
Status: approved, chemically balanced.
Gene Ontology function: GO:0017096 acetylserotonin O-methyltransferase activity
Cross-references: MetaCyc ACETYLSEROTONIN-O-METHYLTRANSFERASE-RXN; Reactome R-HSA-209821.2; KEGG R03130

Enzymes curated in Swiss-Prot (14 proteins, 9 organisms):
- Arabidopsis thaliana (Mouse-ear cress): OMT1, Flavone 3'-O-methyltransferase 1 (Q9FK25; experimental; PMID:25039887, PMID:25250906); ASMT, Acetylserotonin O-methyltransferase (Q9T003; experimental; PMID:26484897)
- Gallus gallus (Chicken): ASMT, Acetylserotonin O-methyltransferase (Q92056; physiological direction left-to-right; experimental; PMID:1372168)
- Homo sapiens (Human): ASMT, Acetylserotonin O-methyltransferase (P46597; physiological direction right-to-left; experimental; PMID:22775292)
- Mus musculus (Mouse): Asmt, Acetylserotonin O-methyltransferase (D3KU66; physiological direction left-to-right; experimental; PMID:20308563)
- Oryza sativa subsp. japonica (Rice): ASMT1, Acetylserotonin O-methyltransferase 1 (Q6EPG8; experimental; PMID:21210840); MTS1, O-methyltransferase 1, chloroplastic (Q6YSY5; physiological direction left-to-right; experimental; PMID:29901843); COMT, Flavone 3'-O-methyltransferase 1 (Q6ZD89; experimental; PMID:26276868); ASMT3, Acetylserotonin O-methyltransferase 3 (Q8VWG4; experimental; PMID:24033370); ASMT2, Acetylserotonin O-methyltransferase 2 (Q8VWJ6; experimental; PMID:24033370)
- Rattus norvegicus (Rat): Asmt, Acetylserotonin O-methyltransferase (B3GSH5; physiological direction left-to-right; experimental; PMID:8930356)
- Bos taurus (Bovine): ASMT, Acetylserotonin O-methyltransferase (P10950; physiological direction left-to-right; by similarity)
- Macaca mulatta (Rhesus macaque): ASMT, Acetylserotonin O-methyltransferase (Q8HZJ0; physiological direction left-to-right; by similarity)
- Mus musculus molossinus (Japanese house mouse): Asmt, Acetylserotonin O-methyltransferase (D3KU67; physiological direction left-to-right; by similarity)

Literature: PMID:7932034, PMID:7989373, PMID:2338611, PMID:3298987, PMID:22775292, PMID:25250906
